Type: protein
Organism: Homo sapiens

Curated causal relations that act on it:
- [this protein] ([this protein]) up-regulates [this protein] by binding.
  Evidence (PMID 11178121; Homo sapiens, muscle): Bmps are dimeric proteins with a single inter-chain disulfide bond. The dimeric conformation is an absolute requirement for the biological action and interac- tion with receptors
- SMAD1/4 (complex: SMAD4, SMAD1) increases the expression of [this protein] by transcriptional regulation (indirect).
  Evidence (PMID 19896409; Drosophila melanogaster): BMPs first bind to and activate their transmembrane serine/threonine kinase receptors, which in turn phosphorylate the transcription factors Smad1/5/8 at its two C-terminal serines (SVS). Phosphorylated Smad1Cter binds to Smad4 (co-Smad) and translocates and accumulates in the nucleus, activating BMP-responsive genes (Fig. 2) [21] and [22], such as BMP4/7 and others.
- SOX17/POU5F1 (complex: POU5F1, SOX17) increases the expression of [this protein] by transcriptional regulation.
  Evidence (PMID 31583686): Both SOX2 and SOX17 are able to partner with OCT4 and, as a consequence, recognize and bind specific binding motifs.6, 7 In human and mouse ESCs, SOX2/OCT4 bind to canonical motifs (CTTTGTCATGCAAAT-like), which are composite SOX (CATTGTC-like) and OCT (ATGCAAAT-like) motifs This way SOX17 and SOX2 regulate a common set of pluripotency and GC-related genes (PRDM14, DPPA4, TDGF1, NANOG, LIN28A, TRIM71, OTX2, PIM2) (Fig. 6). Additionally, in TCam-2 cells SOX17 binds to compressed motifs or SOX motifs (not bound by SOX2 in ECs), thereby regulating the PGC specifiers PRDM1 and TFAP2C, the GC-related genes NANOS3 and [this protein] and the cancer-related genes MYC and IGF1 (Fig. 6). In 2102EP cells, SOX2 further binds canonical elements or SOX motifs (not bound by SOX17 in TCam-2), regulating additional pluripotency genes (GDF3, LEFTY2, SALL4, SOX2 and POU5F1) (Fig. 6).
- SOSTDC1 (Sclerostin domain-containing protein 1) down-regulates the activity of [this protein] (indirect).
  Evidence (PMID 18032587; Mus musculus): SOSTDC1 is orthologous to a recently characterized murine antagonist of BMPs-2, -4, and -7
- NOG (Noggin) down-regulates the activity of [this protein] by binding.
  Evidence (PMID 12478285; in vitro): We report the crystal structure of the antagonist Noggin bound to BMP-7, which shows that Noggin inhibits BMP signalling by blocking the molecular interfaces of the binding epitopes for both type I and type II receptors.

Regulated entity: BMP7
Identifier: P18075
Protein name: Bone morphogenetic protein 7